Organism: Anaeromyxobacter dehalogenans (strain 2CP-C)

Sub-pathway: pyridoxal 5'-phosphate from pyridoxamine 5'-phosphate
Step 1 of 1: Pyridoxine/pyridoxamine 5'-phosphate oxidase, gene pdxH (Adeh_1455), UniProt Q2IHV2, EC 1.4.3.5
  pyridoxamine 5'-phosphate + O2 + H2O = pyridoxal 5'-phosphate + H2O2 + NH4(+) [RHEA:15817]
  pyridoxine 5'-phosphate + O2 = pyridoxal 5'-phosphate + H2O2 [RHEA:15149]
  Cofactors: FMN
  Function: Catalyzes the oxidation of either pyridoxine 5'-phosphate (PNP) or pyridoxamine 5'-phosphate (PMP) into pyridoxal 5'-phosphate (PLP).
  Evidence for the pathway: by sequence model

Sub-pathway: pyridoxal 5'-phosphate from pyridoxine 5'-phosphate
Step 1 of 1: Pyridoxine/pyridoxamine 5'-phosphate oxidase, gene pdxH (Adeh_1455), UniProt Q2IHV2, EC 1.4.3.5
  pyridoxamine 5'-phosphate + O2 + H2O = pyridoxal 5'-phosphate + H2O2 + NH4(+) [RHEA:15817]
  pyridoxine 5'-phosphate + O2 = pyridoxal 5'-phosphate + H2O2 [RHEA:15149]
  Cofactors: FMN
  Evidence for the pathway: by sequence model

Pathway: pyridoxal 5'-phosphate salvage (cofactor metabolism) in Anaeromyxobacter dehalogenans (strain 2CP-C).
